Pathway: tricarboxylic acid cycle
Organism: Halorhodospira halophila (strain DSM 244 / SL1) (Ectothiorhodospira halophila (strain DSM 244 / SL1))

Class: Carbohydrate metabolism

Sub-pathway: succinate from succinyl-CoA (ligase route)
Step 1 of 1: Succinate--CoA ligase [ADP-forming] subunit beta, gene sucC (Hhal_2240), UniProt A1WZ92, EC 6.2.1.5
  succinyl-CoA + ADP + phosphate => succinate + ATP + CoA [RHEA:17661]
  succinyl-CoA + GDP + phosphate => GTP + succinate + CoA [RHEA:22120]
  Cofactors: Mg(2+)
  Evidence for the pathway: by sequence model
